Type: synthetic organic

Targets:
- D2 receptor [DRD2] (agonist, full agonist; pKi 5.5-5.7; human; PMID 1354163, 7473180)
- D3 receptor [DRD3] (agonist, full agonist; pKi 7.2-7.4; human; PMID 1354163, 7473180)

Ligand: quinelorane